Predicted mechanism by which URM1 inhibits cell apoptosis
URM1 Promoted Tumor Growth and Suppressed Apoptosis via the JNK Signaling Pathway in Hepatocellular Carcinoma. Xin Cheng, et al. Onco Targets Ther. 2020;13:8011-8025. PMC7429233, Figure 8

Predicted mechanism by which URM1 inhibits cell apoptosis. URMI blocks the JNK apoptotic signaling pathway, thereby promoting HCC cell proliferation.

Possible Homo sapiens genes, matched automatically to the figure's text: BAX, MAPK9, MAPK8
